drotaverin
Homo sapiens, Comparative Toxicogenomics Database, MeSH C005317

Drotaverin results in decreased activity of protein:
- ABCB11 (PMID 20829430)
